One subsystem of Curated model of A. baumannii ATCC 19606 (BioModels MODEL2406250008), a genome-scale metabolic model of Acinetobacter baumannii ATCC 19606 = CIP 70.34 = JCM 6841: 1 reaction and 1 gene.

reaction | equation | compartment | EC | gene rule | PMID
L-Alanine:2-oxoglutarate aminotransferase | 2-Oxoglutarate + L-Alanine <=> Pyruvate + L-Glutamate | cytoplasm | 2.6.1.2 | PROKKA_03209 | -

Subsystem: Alanine, aspartate and glutamate metabolism; rn00710 Carbon fixation in photosynthetic organisms; rn01100 Metabolic pathways; rn01120 Microbial metabolism in diverse environments; rn01200 Carbon metabolism; rn01210 2-Oxocarboxylic acid metabolism; rn01230 Biosynthesis of amino acids